Curated chemical-gene interactions, Comparative Toxicogenomics Database
Organism: Alligator mississippiensis

Interactions in context:
- the compound inhibits the reaction [Estradiol binds to ESR1 protein] (PMID 19022364)

Compound: Dihydrotestosterone (MeSH D013196)
